A compound

Properties:
Formula: C18H32O2
Exact mass: 280.2402
Mol weight: 280.44

Classification:
Lipids > FA  Fatty acyls > FA01 Fatty Acids and Conjugates > FA0114 Carbocyclic fatty acids
Phytochemical compounds > Fatty acids related compounds > Fatty acids > Others

Name of this compound: Malvalic acid
KEGG compound C08321

Cross-references:
CAS: 503-05-9
PubChem: 10519
ChEBI: 6673
LIPIDMAPS: LMFA01140002
KNApSAcK: C00001227
J-GLOBAL: J11.821D
